Relations of Homo sapiens UBOX5 in Comparative Toxicogenomics Database, through Pathway Commons
Gene-to-gene relations here were derived automatically, often by joining two papers through a shared chemical. They need not mean that one gene acts on the other.

UBOX5 is affected by CGP 52608 [PMID 28238834]; acetaldehyde [PMID 23416264]; aristolochic acid A [PMID 33212167]; benzo[a]pyrene [PMID 27901495]; cobalt dichloride [PMID 19320972]; cyclosporin A [PMID 25562108]; dicrotophos [PMID 28302478]; hydralazine [PMID 17183730]; leflunomide [PMID 28988120]; ozone [PMID 35430440]; paracetamol [PMID 26690555]; sunitinib [PMID 31533062]; tris(2-butoxyethyl) phosphate [PMID 29024780]; urethane [PMID 28818685]; valproic acid [PMID 17183730].
UBOX5 is in a complex with RORA.